Organism: Homo sapiens

Regulation collected from pathway and interaction resources:
1. E2F4 (Transcription factor E2F4) regulates transcription of [this gene product] [HTRIdb; PMID 17531812]
2. Binding partners, no direction known: CUL3 [HINT, InnateDB, IntAct; PMID 17543862, 20554658, 30190310, 34591642, 21145461]

Intercellular roles and location: intracellular

Target: KLHL9
Identifier: Q9P2J3
Protein name: Kelch-like protein 9